MNXR165582: 3-hydroxyacyl-[acyl-carrier-protein] dehydratase

Reaction: a (2E)-enoyl-[ACP] + H2O = a (3R)-hydroxyacyl-[ACP]
Not balanced or not checked.
Compounds:
- a (2E)-enoyl-[ACP] (MNXM1091336; rheaG:9925)
- H2O (WATER; mnx:WATER), H2O, charge 0, SMILES [H]O[H]
- a (3R)-hydroxyacyl-[ACP] (MNXM1091346; rheaG:9945)
EC numbers: 4.2.1.59 (3-hydroxyacyl-[acyl-carrier-protein] dehydratase)

The same reaction in each source database:
- Rhea 13097: a (3R)-hydroxyacyl-[ACP] = a (2E)-enoyl-[ACP] + H2O
